MNXR185459: reaction in the MetaNetX namespace

Reaction: a reduced two electron carrier + urolithin M6 = urolithin M7 + Acceptor + H2O
Not balanced or not checked.
Compounds:
- a reduced two electron carrier (MNXM36; metacycM:Donor-H2), H4*, charge 0, SMILES [H][*]([H])([H])[H]
- urolithin M6 (MNXM818757; metacycM:CPD-20713), C13H8O6, charge 0, SMILES O=C1OC2=CC(O)=CC=C2C2=C(O)C(O)=C(O)C=C12
- urolithin M7 (MNXM818755; metacycM:CPD-20708), C13H8O5, charge 0, SMILES O=C1OC2=CC(O)=CC=C2C2=C(O)C=C(O)C=C12
- Acceptor (MNXM8975; keggC:C00028)
- H2O (WATER; mnx:WATER), H2O, charge 0, SMILES [H]O[H]

The same reaction in each source database:
- MetaCyc RXN-19220: urolithin M6 + a reduced two electron carrier => urolithin M7 + H2O + an oxidized electron carrier
- ModelSEED rxn43965: Donor-H2 + 3,8,9,10-tetrahydroxy-urolithin = H2O + Acceptor + urolithin M7
